Dipyridamole
Ovis aries, Comparative Toxicogenomics Database, MeSH D004176

Effects on cell and tissue processes:
- Dipyridamole results in increased vasodilation, in Blood Vessels (PMID 9124456)
- Dipyridamole results in increased vasodilation, in Lung, Blood Vessels (PMID 9124456)
